MNXR185367: reaction in the MetaNetX namespace

Reaction: 2 H(+) (MNXM1) + 2 Cytochromes-C-Reduced (MNXM537) + nitroxyl (MNXM726496) = 2 an oxidized c-type cytochrome (MNXM230) + hydroxylamine (MNXM730229)
Mass and charge balanced.

The same reaction in each source database:
- ModelSEED rxn43787: Hydroxylamine + 2 Cytochromes-C-Oxidized = 2 H+ + 2 Cytochromes-C-Reduced + Nitroxyl
